MNXR160683: Phosphonoacetate hydrolase

Reaction: Phosphonoacetate + H2O = acetate + phosphate
Not balanced or not checked.
Compounds:
- Phosphonoacetate (MNXM1093976; biggM:phnac)
- H2O (WATER; mnx:WATER), H2O, charge 0, SMILES [H]O[H]
- acetate (MNXM26; chebi:30089), C2H3O2, charge -1, SMILES CC(=O)[O-]
- phosphate (MNXM9; chebi:43474), HO4P, charge -2, SMILES [H]OP(=O)([O-])[O-]

The same reaction in each source database:
- BiGG PHNACH (Phosphonoacetate hydrolase): Acetate + Phosphate = H2O H2O + Phosphonoacetate
